LINC02593 (Homo sapiens): relations recorded in Comparative Toxicogenomics Database

LINC02593 is affected by 17beta-estradiol [PMID 31614463]; 2,2',5,5'-tetrachlorobiphenyl [PMID 36804509]; BKM120 [PMID 36139627]; S-(1,2-dichlorovinyl)-L-cysteine [PMID 35811015]; acrylamide [PMID 32763439]; aristolochic acid A [PMID 33212167]; benzo[a]pyrene [PMID 27901495]; lipopolysaccharide [PMID 35811015]; mono(2-ethylhexyl) phthalate [PMID 36695872]; rotenone [PMID 29955902]; sotorasib [PMID 36139627]; trametinib [PMID 36139627].